# Butylate
KEGG compound C14323
Also called: Sutan; S-Ethyl N,N-diisobutylthiocarbamate

Properties:
- Formula: C11H23NOS
- Exact mass: 217.1500
- Mol weight: 217.37

Cross-references:
- CAS: 2008-41-5
- PubChem: 17395323
- ChEBI: 34594
- J-GLOBAL: J7.846H
